Caption: Partial representation of triacylglycerol and glycerophospholipid metabolism related to synthesis and digestion of glycerol 3-phosphate. Glycerol 3-phosphate is overconcentrated in group 4 (highlighted in red). The gene colors represent relative expression levels in: panel 1, 2, group 1 relative to groups 2, 3, and 4 and group 2 relative to groups 1, 3, and 4 (same relative expression); panel 3, group 3 relative to groups 1, 2, and 4; and panel 4, group 4 relative to groups 1, 2, and 3, where red shows overexpression and blue shows underexpression. The branch of the triacylglycerol pathway is circled. The presented genes are: a, monoglyceridase; b, 2-lysophosphatidylcholine acylhydrolase; c, glycerate kinase; d, glycerophosphate transacylase. Glycerol 3-phosphate is overconcentrated in group 4 cells, and this can be related to up-regulation of 2-lysophosphatidylcholine acylhydrolase and glycerate kinase, both involved in glycerol 3-phosphate synthesis, and down-regulation of glycerophosphate transacylase, which is involved in its digestion. LPA, lysophosphatidic acid.
Paper: 1H NMR Metabolomics Analysis of Glioblastoma Subtypes. Miroslava Cuperlovic-Culf, et al. J Biol Chem. 2012 Jun 8;287(24):20164-20175. PMC3370199, F10
Pathway figure: Partial representation of triacylglycerol and glycerophospholipid metabolism related to synthesis and digestion of glycerol 3-phosphate
